RHEA:34027: nicotine blue oxidoreductase

Enzyme classification: EC 1.1.1.328, nicotine blue oxidoreductase
Equation: 3,3'-bipyridine-2,2',5,5',6,6'-hexol + NADP(+) = (E)-2,2',5,5'-tetrahydroxy-6H,6'H-(3,3'-bipyridinylidene)-6,6'-dione + NADPH + 3 H(+)
Left side:
- 3,3'-bipyridine-2,2',5,5',6,6'-hexol: CHEBI:64999; formula C10H8N2O6, charge 0; SMILES Oc1cc(-c2cc(O)c(O)nc2O)c(O)nc1O
- NADP(+) [NADP(3−)]: CHEBI:58349; formula C21H25N7O17P3, charge -3; SMILES NC(=O)c1ccc[n+]([C@@H]2O[C@H](COP(=O)([O-])OP(=O)([O-])OC[C@H]3O[C@@H](n4cnc5c(N)ncnc54)[C@H](OP(=O)([O-])[O-])[C@@H]3O)[C@@H](O)[C@H]2O)c1
Right side:
- (E)-2,2',5,5'-tetrahydroxy-6H,6'H-(3,3'-bipyridinylidene)-6,6'-dione [nicotine blue(2−)]: CHEBI:64998; formula C10H4N2O6, charge -2; SMILES O=C1N=C([O-])/C(=C2\C=C(O)C(=O)N=C2[O-])C=C1O
- NADPH [NADPH(4−)]: CHEBI:57783; formula C21H26N7O17P3, charge -4; SMILES NC(=O)C1=CN([C@@H]2O[C@H](COP(=O)([O-])OP(=O)([O-])OC[C@H]3O[C@@H](n4cnc5c(N)ncnc54)[C@H](OP(=O)([O-])[O-])[C@@H]3O)[C@@H](O)[C@H]2O)C=CC1
- 3 x H(+) [hydron]: CHEBI:15378; formula H, charge 1; SMILES [H+]
Reaction SMILES (left to right): OC1=CC(C2=C(O)N=C(O)C(O)=C2)=C(O)N=C1O.NC(=O)C1=CC=C[N+]([C@@H]2O[C@H](COP(=O)([O-])OP(=O)([O-])OC[C@H]3O[C@@H](N4C=NC5=C4N=CN=C5N)[C@H](OP(=O)([O-])[O-])[C@@H]3O)[C@@H](O)[C@H]2O)=C1>>O=C1N=C([O-])/C(=C2\C=C(O)C(=O)N=C2[O-])C=C1O.NC(=O)C1=CN([C@@H]2O[C@H](COP(=O)([O-])OP(=O)([O-])OC[C@H]3O[C@@H](N4C=NC5=C4N=CN=C5N)[C@H](OP(=O)([O-])[O-])[C@@H]3O)[C@@H](O)[C@H]2O)C=CC1.[H+].[H+].[H+]
Status: approved, chemically balanced.
Cross-references: MetaCyc RXN-13069; KEGG R10132

Enzymes curated in Swiss-Prot (1 proteins, 1 organisms):
- Paenarthrobacter nicotinovorans (Arthrobacter nicotinovorans): nboR, Nicotine blue oxidoreductase (Q93NF6; experimental; PMID:17293530)

Literature: PMID:17293530
